DHODH and cancer: promising prospects to be explored
DHODH and cancer: promising prospects to be explored. Yue Zhou, et al. Cancer Metab. 2021;9:22. PMC8107416, F1

Pyrimidine de novo biosynthesis pathway

Text mining of the figure suggests these Homo sapiens genes: CAD, UMPS, OMP, DHODH
Text mining of the figure suggests these Mus musculus genes: Cad, Umps, Omp, H20, Dhodh
